Pathway: pentose and glucuronate interconversion
Organism: Vibrio vulnificus (strain YJ016)

Class: Carbohydrate metabolism

Member: Uronate isomerase, gene uxaC (VVA1594), UniProt Q7MBZ3, EC 5.3.1.12
  D-glucuronate = D-fructuronate [RHEA:13049]
  aldehydo-D-galacturonate = keto-D-tagaturonate [RHEA:27702]
  Evidence for the pathway: by sequence model
Member: Mannonate dehydratase, gene uxuA (VVA1588), UniProt Q7MBZ9, EC 4.2.1.8
  D-mannonate = 2-dehydro-3-deoxy-D-gluconate + H2O [RHEA:20097]
  Cofactors: Fe(2+), Mn(2+)
  Evidence for the pathway: by sequence model
